FOXI3 (forkhead box I3)
Homo sapiens, CollecTRI

Content: signed transcription factor to target gene interactions collected from curated and text-mined resources

Targets with no sign in the literature, counted as activated by default (2):
- JAG2 (jagged canonical Notch ligand 2): GEREDB; PMID 17555741
- RPL26 (ribosomal protein L26): ExTRI; PMID 24156278
